Tgm1 (MGI:MGI:98730)
Organism: Mus musculus
Type: Gene Ontology causal activity model

Annotated activities:
- Tgm1 acts causally upstream of or within protein metabolic process [author statement supported by traceable reference: PMID 10567386]
- Tgm1 acts causally upstream of or within animal organ morphogenesis [mutant phenotype: PMID 10567386]
Other statements:
- Tgm1 (located in adherens junction) [direct assay: PMID 10567386]